ubxn10 (ZFIN:ZDB-GENE-060825-319)
Organism: Danio rerio
Type: Gene Ontology causal activity model

Annotated activities:
- ubxn10 has no recorded molecular function [no data found: GO_REF:0000015]
- ubxn10 acts causally upstream of or within determination of heart left/right asymmetry [mutant phenotype: PMID 26389662]